Protein complexes predicted from mass spectrometry experiments, hu.MAP 3.0, confidence level 2 of 6 (1 is the highest)
Organism: Homo sapiens
Each line gives the genes, then the name.

AKAP3, PRKAR1A, CRYBG3, GPR161, AKAP19, SCN11A, PALM2AKAP2 -> Complex 06349.1
RPSA, ZNF335, C21orf91 -> Complex 06350.1
GRB10, NRF1, WDR59 -> Complex 06351.1
LRRIQ3, SSTR1, SPTBN4 -> Complex 06352.1
TRIM28, ZNF124, ZNF674, KRABD4, KRABD5, ZNF226 -> Complex 06353.1
YLPM1, RBM6, ZNF638, RBM12B, TAF15, DDX17, KLF13 -> Complex 06354.1
YJU2B, CWF19L1, METTL23, PRCC, ESS2, CDC5L, SENP6, DNAJC17, CWC15, PRPF19 -> Complex 06355.1
SNN, KCNMB4, TMX1 -> Complex 06356.1
RHOB, NGEF -> Complex 06357.1
RTL8C, SLC25A40 -> Complex 06358.1
ACACA, MID1IP1 -> Complex 06359.1
FAM76B, CLMB, ADO -> Complex 06360.1
ADGRL2, FADS2, ATP12A, ATP1B3, NDRG3 -> Complex 06361.1
MAPK8IP2, RAPGEF5 -> Complex 06362.1
MSI1, AKAP8 -> Complex 06363.1
BCL10, MIS18BP1 -> Complex 06364.1
ALDH3A2, TBC1D9B, TBC1D9 -> Complex 06365.1
ZNF316, ZNF324 -> Complex 06366.1
ARHGAP10, ARHGAP42, OPHN1, ANKS1B, MICAL1, ARHGAP26 -> Complex 06367.1
ZNF44, TRIB3, POGK -> Complex 06368.1
NUP42, NUP214, NUP62, NUP98, RAE1, GLE1, NUP54, NUP88, NUP58, Q9GZY0, NXF1, NXT1 -> Complex 06369.1
SPIN4, YRDC, SPIN2B, XPNPEP1 -> Complex 06370.1
METTL9, SPRING1 -> Complex 06371.1
GPC4, FGF1, GPR183, GPC1, TGFBR3, CEACAM7, CAMKV, HBEGF -> Complex 06372.1
CBX6, TRHR, PCGF2, SCMH1 -> Complex 06373.1
IZUMO1, LRATD2 -> Complex 06374.1
H2BC18, ZCCHC7, ZC3H10, FAM111A -> Complex 06375.1
UBR4, SARS2, ABHD10, KCMF1 -> Complex 06376.1
NUP54, CEP250 -> Complex 06377.1
DDX51, NHP2, DDX52 -> Complex 06378.1
IPO7, NUP160 -> Complex 06379.1
ZBTB42, ZNF536, ZEB2, ZNF217, CTBP2, CTBP1, ZNF516 -> Complex 06380.1
CA1, NTF3, KCTD18, METTL5 -> Complex 06381.1
INTS11, INTS1, INTS12, INTS4, INTS2 -> Complex 06382.1
SRPRA, SKIC2, DECR1, SKIC3, RPS27L -> Complex 06383.1
JAK1, ACVR2A, RNF149 -> Complex 06384.1
SLC10A7, DPY19L4, Q9UHF3 -> Complex 06385.1
CSNK2A2, CSNK2B, CSNK2A1, RNF111, PCGF5, BHLHE23, AUTS2, HIRIP3, FBRSL1, PHRF1 -> Complex 06386.1
SCGB2A2, NOMO2, BRINP3, ADAMTS17, ADAMTS19, NXPE3 -> Complex 06387.1
PLSCR1, DAZAP2, CLCC1, REEP1 -> Complex 06388.1
